A drug

[Properties]
Formula: C30H26F4N6O
Exact mass: 562.2104
Mol weight: 562.56

[Efficacy]
Antiangioedema, Plasma kallikrein inhibitor

[Targets]
KLKB1

[Pathways of the targets]
Complement and coagulation cascades (hsa04610)

[Metabolism]
Transporter: ABCB1, ABCG2

[Interactions]
CYP inhibition: CYP2D6, CYP3A4

[Class]
Metabolizing enzyme inhibitor
DG01645  CYP2D6 inhibitor
DG02852  CYP3A/CYP3A4 inhibitor
DG01522  CYP3A4 inhibitor
Transporter substrate
DG01665  ABCB1 substrate
DG01913  ABCG2 substrate

Name of this drug: Berotralstat (USAN/INN)
KEGG drug D11673

[Classification]
Anatomical Therapeutic Chemical (ATC) classification > B BLOOD AND BLOOD FORMING ORGANS > B06 OTHER HEMATOLOGICAL AGENTS > B06A OTHER HEMATOLOGICAL AGENTS > B06AC Drugs used in hereditary angioedema > B06AC06 Berotralstat
Drug groups > Metabolizing enzyme inhibitor > DG01645  CYP2D6 inhibitor > DG03079  Berotralstat
Drug groups > Metabolizing enzyme inhibitor > DG02852  CYP3A/CYP3A4 inhibitor > DG01522  CYP3A4 inhibitor > DG03079  Berotralstat
Drug groups > Transporter substrate > DG01665  ABCB1 substrate > DG03079  Berotralstat
Drug groups > Transporter substrate > DG01913  ABCG2 substrate > DG03079  Berotralstat
Target-based classification of drugs > Peptidases and inhibitors > Serine peptidases > Chymotrypsin family > KLKB1
Drug metabolizing enzymes and transporters [br08309.html] > Drug metabolizing enzymes
Drug metabolizing enzymes and transporters [br08309.html] > Drug transporters

[Comment]
Prevention of angioedema attacks in patients with Hereditary angioedema (HAE)
ATC code: B06AC06
Chemical structure group: DG03079
Product (DG03079): D11674<JP/US>

[Cross-references]
CAS: 1809010-50-1
PubChem: 405226540
PDB-CCD: 0RI[PDBj]
